EC 4.1.1.101: malolactic enzyme (BRENDA)
Reaction: (S)-malate = (S)-lactate + CO2
Class: Lyases > Carbon-carbon lyases > Carboxy-lyases
Synonyms: LEUM_1005, MLE, mleA, mleS
MetaCyc pathways: L-malate degradation I

Protein in Oenococcus oeni: mleA (Q5S3L3) [Schuemann 2012]; studied in [Zhang 2013, Spettoli 1984, Battermann 1991, Wang 2014, Naouri 1990, Rizk 2016]; mleA (Q48796) [Labarre 1996]; mleA (W5XU69) [Cappello 2014]
Substrates and products in Oenococcus oeni: L-malate -> L-lactate + CO2 [Spettoli 1984, Battermann 1991, Naouri 1990]; no substrate: D-Malic, DL-tartaric, citric acid, and pyruvic acid [Spettoli 1984]; (S)-malate -> (S)-lactate + CO2 [Wang 2014]
Cofactors in Oenococcus oeni: NAD+ (Km value 0.13 mM) [Spettoli 1984]; NAD+ (presence of NAD+ required) [Battermann 1991]; NAD+ (required, Km value 0.044 mM) [Naouri 1990]
Metals and ions in Oenococcus oeni: Co2+ (92% of the activity with Mn2+) [Spettoli 1984]; Cu2+ (28% of the activity with Mn2+) [Spettoli 1984]; Fe2+ (45% of the activity with Mn2+) [Spettoli 1984]; Mg2+ (57% of the activity with Mn2+) [Spettoli 1984]; Mn2+ (best activator, Km value 0.028 mM) [Spettoli 1984]; Zn2+ (59% of the activity with Mn2+) [Spettoli 1984]; K+ (presence of K+ required, may be substituted by NH4+) [Battermann 1991]; Mn2+ (presence of Mn2+ required, Km value 0.017 mM) [Battermann 1991]; NH4+ (may substitute for K+) [Battermann 1991]; Ca2+ (about 20% of the activity with Mn2+) [Wang 2014]; Fe2+ (about 20% of the activity with Mn2+) [Wang 2014]; Mg2+ (about 20% of the activity with Mn2+) [Wang 2014]; Mn2+ (most effective divalent cation) [Wang 2014]; Zn2+ (about 20% of the activity with Mn2+) [Wang 2014]; Co2+ (90% of the activity with Mn2+) [Naouri 1990]; Cu2+ (31% of the activity with Mn2+) [Naouri 1990]; Fe2+ (98% of the activity with Mn2+) [Naouri 1990]; Mg2+ (16% of the activity with Mn2+) [Naouri 1990]; Mn2+ (required, Km value 0.017 mM) [Naouri 1990]; Zn2+ (29% of the activity with Mn2+) [Naouri 1990]
Inhibitors (-) in Oenococcus oeni: citrate (competitive) [Naouri 1990]; D-Tartrate (competitive) [Naouri 1990]; dithiothreitol (0.1 mM, 44% residual activity) [Naouri 1990]; EDTA (0.1 mM, no residual activity) [Naouri 1990]; ethanol (competitive) [Naouri 1990]; L-lactate (noncompetitive) [Naouri 1990]; N-bromosuccinimide (0.1 mM, 31% residual activity) [Naouri 1990]; succinate (competitive) [Naouri 1990]; a Saccharomyces cerevisiae peptidic fraction with an apparent molecular masses of 5-10 kDa inhibits the enzyme in synthetic grape juices and in Cabernet Sauvignon and Syrah wines. The peptidic fraction is gradually released during the alcoholic fermentation [Rizk 2016]
KM in Oenococcus oeni: 2.8 mM for L-malate (pH 5.8, 30°C) [Spettoli 1984]; 3 mM for L-malate (pH 6.0, temperature not specified in the publication) [Battermann 1991]; 12.5 mM for (S)-malate (pH 6.0, 30°C) [Wang 2014]; 17 mM for L-malate (pH 6.0, 37°C) [Naouri 1990]
Specific activity in Oenococcus oeni: 419.2 µmol/min/mg (pH 6.0, 30°C) [Wang 2014]
Function in Oenococcus oeni: physiological function (recombinant Lactobacillus plantarum cells expressing malolactic enzyme accelerate the malolactic fermentation) [Schuemann 2012]; physiological function (expression of malolactic enzyme on the cell surface of Saccharomyces cerevisiae. The malolactic activity of the engineered yeast strain can turn 21.11% L-malate into lactic acid after 12 h reaction with L-malate) [Zhang 2013]
Expression in Oenococcus oeni: up-regulated (optimal conditions for expressions are presence of 7 g/l L-malic acid in the growth medium) [Wang 2014]
Subunits in Oenococcus oeni: x * 62300, calculated, x * 60000, SDS-PAGE [Schuemann 2012]; x * 59118, calculated [Labarre 1996]; dimer (2 * 65000, SDS-PAGE) [Battermann 1991]; x * 59000, mass spectrometry [Wang 2014]; dimer (2 * 66000, SDS-PAGE) [Naouri 1990]
Molecular weight in Oenococcus oeni: 60000 Da (x * 62300, calculated, x * 60000, SDS-PAGE) [Schuemann 2012]; 62300 Da (x * 62300, calculated, x * 60000, SDS-PAGE) [Schuemann 2012]; 130000 Da (gel filtration) [Spettoli 1984, Battermann 1991]; 59118 Da (x * 59118, calculated) [Labarre 1996]; 65000 Da (2 * 65000, SDS-PAGE) [Battermann 1991]; 59000 Da (x * 59000, mass spectrometry) [Wang 2014]; 66000 Da (2 * 66000, SDS-PAGE) [Naouri 1990]; 132000 Da (gel filtration) [Naouri 1990]
pH optimum in Oenococcus oeni: 6 [Schuemann 2012, Wang 2014]; 5.8 [Spettoli 1984]; 5.8-6 [Battermann 1991]; 5 [Naouri 1990]
pH range in Oenococcus oeni: 5.5-6.5 [Schuemann 2012]
Temperature optimum in Oenococcus oeni: 45 °C [Schuemann 2012]; 30 °C (assay at) [Spettoli 1984]; 35 °C [Wang 2014]; 37 °C [Naouri 1990]
Temperature range in Oenococcus oeni: 30 °C (72% of maximum activity) [Schuemann 2012]; 45 °C (50% residual activity) [Wang 2014]
pI in Oenococcus oeni: 4.8 (calculated) [Wang 2014]; 4.3 (isoelectric focusing) [Naouri 1990]
Storage in Oenococcus oeni: 4°C, presence of 0.1 M NaCl, half-life 30 days [Wang 2014]
Organic solvents in Oenococcus oeni: Ethanol (14% v/v, more than 50% of initial activity) [Wang 2014]
Cloning in Oenococcus oeni: expression in Escherichia coli, Saccharomyces cerevisiae [Labarre 1996]
Application in Oenococcus oeni: food industry (expression of malolactic enzyme from Oenococcus oeni in the host strain Lactobacillus plantarum WCFS1. Under conditions with L-malic acid as the only energy source and in presence of Mn2+ and NAD+, the recombinant Lactobacillus plantarum and the wild-type strain convert 85% (2.5 g/l) and 51% (1.5 g/l), respectively, of L-malic acid in 3.5 days. The recombinant Lactobacillus plantarum cells convert in a modified wine 15% (0.4 g/l) of initial L-malic acid concentration in 2 days) [Schuemann 2012]; food industry (cell surface display of malolactic enzyme on the cell surface of Sacchaormyces cerevisiae to conduct malolactic fermentation in wine. The malolactic activity of the genetically engineered yeast strain can turn 21.11% L-malate into lactic acid after 12 h reaction with L-malate) [Zhang 2013]; agriculture (comparison of genomes of 10 indigenous Oenococcus oeni strains isolated from Negroamaro wine. All strains possess 10 genes encoding enzymes such as malolactic enzyme (mleA), esterase (estA), citrate lyase (citD, citE and citF), citrate transporter (maeP), a-acetolactate decarboxylase (alsD), aacetolactate synthase (alsS), S-adenosylmethionine synthase (metK) and cystathionine beta-lyase (metC) and result negative in the detection of genes encoding cystathionine gamma-lyase (metB), ornithine transcarbamylase (arcB) and carbamate kinase (arcC)) [Cappello 2014]; agriculture (a Saccharomyces cerevisiae peptidic fraction with an apparent molecular masses of 5-10 kDa inhibits the enzyme in synthetic grape juices and in Cabernet Sauvignon and Syrah wines. The peptidic fraction is gradually released during the alcoholic fermentation) [Rizk 2016]
Names used in Oenococcus oeni: mleA [Schuemann 2012, Labarre 1996, Cappello 2014]

Protein in Leuconostoc mesenteroides: studied in [Lonvaud-Funel 1982, Battermann 1991]; LEUM_1005 (Q03XG6) [Kim 2018]
Substrates and products in Leuconostoc mesenteroides: L-malate -> L-lactate + CO2 [Lonvaud-Funel 1982, Battermann 1991]
Cofactors in Leuconostoc mesenteroides: NAD+ (Km value 0.045 mM) [Lonvaud-Funel 1982]; NAD+ (presence of NAD+ required) [Battermann 1991]
Metals and ions in Leuconostoc mesenteroides: Mn2+ (allosteric activator, binds to the protein before and independently of malate) [Lonvaud-Funel 1982]; K+ (presence of K+ required, may be substituted by NH4+) [Battermann 1991]; Mn2+ (presence of Mn2+ required, Km value 0.1 mM) [Battermann 1991]; NH4+ (may substitute for K+) [Battermann 1991]
Inhibitors (-) in Leuconostoc mesenteroides: citrate (competitive) [Lonvaud-Funel 1982]; D-fructose-1,6-bisphosphate (noncompetitive) [Lonvaud-Funel 1982]; D-Tartrate (competitive) [Lonvaud-Funel 1982]; L-lactate (noncompetitive) [Lonvaud-Funel 1982]; L-Tartrate (competitive) [Lonvaud-Funel 1982]; meso-tartrate (competitive) [Lonvaud-Funel 1982]; oxamate (noncompetitive) [Lonvaud-Funel 1982]; succinate (competitive) [Lonvaud-Funel 1982]
Ki in Leuconostoc mesenteroides: 0.000011 mM for citrate (pH 6.0, 25°C) [Lonvaud-Funel 1982]; 1.2 mM for L-Tartrate (pH 6.0, 25°C) [Lonvaud-Funel 1982]; 9 mM for oxamate (pH 6.0, 25°C) [Lonvaud-Funel 1982]; 10 mM for meso-tartrate (pH 6.0, 25°C) [Lonvaud-Funel 1982]; 11 mM for D-Tartrate (pH 6.0, 25°C) [Lonvaud-Funel 1982]; 32 mM for D-fructose-1,6-bisphosphate (pH 6.0, 25°C) [Lonvaud-Funel 1982]; 78 mM for succinate (pH 6.0, 25°C) [Lonvaud-Funel 1982]; 276 mM for L-lactate (pH 6.0, 25°C) [Lonvaud-Funel 1982]
KM in Leuconostoc mesenteroides: 16.7 mM for L-malate (pH 6.0, 25°C) [Lonvaud-Funel 1982]; 10.9 mM for L-malate (pH 6.0, temperature not specified in the publication) [Battermann 1991]
Specific activity in Leuconostoc mesenteroides: 16.23 µmol/min/mg (pH 6.0, 25°C) [Lonvaud-Funel 1982]
Expression in Leuconostoc mesenteroides: up-regulated (gene expression is up 250fold increased in the presence of L-malate) [Kim 2018]
Subunits in Leuconostoc mesenteroides: dimer (2 * 65000, SDS-PAGE) [Battermann 1991]
Molecular weight in Leuconostoc mesenteroides: 235000 Da (gel filtration) [Lonvaud-Funel 1982]; 65000 Da (2 * 65000, SDS-PAGE) [Battermann 1991]; 130000 Da (gel filtration) [Battermann 1991]
pH optimum in Leuconostoc mesenteroides: 5.8 [Lonvaud-Funel 1982]; 5.8-6 [Battermann 1991]
pI in Leuconostoc mesenteroides: 4.35 (isoelectric focusing) [Lonvaud-Funel 1982]
Cloning in Leuconostoc mesenteroides: expression in Escherichia coli [Kim 2018]
Names used in Leuconostoc mesenteroides: LEUM_1005 [Kim 2018]; MLE [Kim 2018]

Protein in Lactiplantibacillus plantarum: F6LR19 [Miller 2011]; studied in [Caspritz 1983]
Substrates and products in Lactiplantibacillus plantarum: L-malate -> L-lactate + CO2 [Caspritz 1983]
Cofactors in Lactiplantibacillus plantarum: NAD+ (Km value 59 mM) [Caspritz 1983]
Metals and ions in Lactiplantibacillus plantarum: Mn2+ (Km value 12 mM) [Caspritz 1983]
KM in Lactiplantibacillus plantarum: 9.5 mM for L-malate (pH 6.0, 37°C) [Caspritz 1983]
Specific activity in Lactiplantibacillus plantarum: 265 µmol/min/mg (pH 6.0, 37°C) [Caspritz 1983]
Expression in Lactiplantibacillus plantarum: down-regulated (expression of malolactic enzyme is decreased in the presence of ethanol) [Miller 2011]; up-regulated (expression of malolactic enzyme is inducible by the presence of malic acid, with increased expression in the middle of malolactic fermentation. Expression is also increased at low pH values) [Miller 2011]
Subunits in Lactiplantibacillus plantarum: x * 59534, calculated [Miller 2011]; dimer (2 * 70000, SDS-PAGE) [Caspritz 1983]
Molecular weight in Lactiplantibacillus plantarum: 59534 Da (x * 59534, calculated) [Miller 2011]; 70000 Da (2 * 70000, SDS-PAGE) [Caspritz 1983]; 140000 Da (PAGE) [Caspritz 1983]
pI in Lactiplantibacillus plantarum: 4.6 (calculated) [Miller 2011]; 4.4 (isoelectric focusing) [Caspritz 1983]

Protein in Lacticaseibacillus casei: studied in [Landete 2013, Battermann 1991]
Substrates and products in Lacticaseibacillus casei: L-malate -> L-lactate + CO2 [Battermann 1991]
Cofactors in Lacticaseibacillus casei: NAD+ (presence of NAD+ required) [Battermann 1991]
Metals and ions in Lacticaseibacillus casei: K+ (presence of K+ required, may be substituted by NH4+) [Battermann 1991]; Mn2+ (presence of Mn2+ required) [Battermann 1991]; NH4+ (may substitute for K+) [Battermann 1991]
Function in Lacticaseibacillus casei: physiological function (inactivation of malolactic enzyme results in higher growth rates and higher final optical densities on L-malate. Limited growth on L-malate of the wild-type strain is correlated to a rapid degradation of the available L-malate to L-lactate, which cannot be further metabolized) [Landete 2013]
Expression in Lacticaseibacillus casei: up-regulated (expression of mle genes encoding malolactic enzyme mleS, the putative L-malate transporter MleT, and the putative regulator MleR is induced by L-malic acid and it is not subject to carbon catabolite repression) [Landete 2013]
Subunits in Lacticaseibacillus casei: dimer (2 * 65000, SDS-PAGE) [Battermann 1991]
Molecular weight in Lacticaseibacillus casei: 65000 Da (2 * 65000, SDS-PAGE) [Battermann 1991]; 130000 Da (gel filtration) [Battermann 1991]
pH optimum in Lacticaseibacillus casei: 5.8-6 [Battermann 1991]

Protein in Ligilactobacillus murinus: studied in [Strasser de Saad 1985]
Substrates and products in Ligilactobacillus murinus: (S)-malate -> (S)-lactate + CO2 [Strasser de Saad 1985]
Cofactors in Ligilactobacillus murinus: NAD+ (required, Km value 0.00045 mM) [Strasser de Saad 1985]
Metals and ions in Ligilactobacillus murinus: Mn2+ (required, Km value 0.00014 mM) [Strasser de Saad 1985]
KM in Ligilactobacillus murinus: at pH values substantially different from optimum pH 5.5, a positive cooperativity between substrate molecules is observed [Strasser de Saad 1985]; 0.023 mM for (S)-malate (37°C, pH 5.5) [Strasser de Saad 1985]
Subunits in Ligilactobacillus murinus: dimer (2 * 110000, SDS-PAGE) [Strasser de Saad 1985]
Molecular weight in Ligilactobacillus murinus: 110000 Da (2 * 110000, SDS-PAGE) [Strasser de Saad 1985]; 220000 Da (gel filtration) [Strasser de Saad 1985]
pH optimum in Ligilactobacillus murinus: 5.5 (phosphate buffer) [Strasser de Saad 1985]
Temperature optimum in Ligilactobacillus murinus: 37 °C [Strasser de Saad 1985]
Renaturation in Ligilactobacillus murinus: presence of NAD+ protects against inactivation. Additiion of NAD+, after dissociation, restores malolactic activity [Strasser de Saad 1985]

Protein in Secundilactobacillus collinoides: studied in [Arthurs 1999]
Substrates and products in Secundilactobacillus collinoides: D-malate -> D-lactate + CO2 [Arthurs 1999]; DL-malate -> DL-lactate + CO2 [Arthurs 1999]; L-malate -> L-lactate + CO2 [Arthurs 1999]
KM in Secundilactobacillus collinoides: 3.7 mM for L-malate (pH 4.5, 25°C, activity of cell extract) [Arthurs 1999]; 8 mM for DL-malate (pH 4.5, 25°C, activity of cell extract) [Arthurs 1999]; 8.3 mM for D-malate (pH 4.5, 25°C, activity of cell extract) [Arthurs 1999]
Expression in Secundilactobacillus collinoides: enzyme is constitutively expressed. Addition of L-malic acid (37 mM) to the growth medium results in increased activity, addition of the D-isomer alone or the racemic mixture results in lower activities. Addition of the main sugars in apple juice (fructose, sucrose, and glucose) to the growth medium in the presence of malic acid represses production of the enzyme. In the absence of malic acid, addition of sugars to the growth medium somewhat increases the residual malolactic activity [Arthurs 1999]
pH optimum in Secundilactobacillus collinoides: 4.9 [Arthurs 1999]

Protein in Lactococcus lactis: mleS (Q48662) [Ansanay 1993]
Subunits in Lactococcus lactis: x * 59000, calculated, x * 60000, SDS-PAGE [Ansanay 1993]
Molecular weight in Lactococcus lactis: 59000 Da (x * 59000, calculated, x * 60000, SDS-PAGE) [Ansanay 1993]; 60000 Da (x * 59000, calculated, x * 60000, SDS-PAGE) [Ansanay 1993]
Names used in Lactococcus lactis: mleS [Ansanay 1993]

Protein in Oenococcus oeni ML34: studied in [Spettoli 1984]
Substrates and products in Oenococcus oeni ML34: L-malate -> L-lactate + CO2 [Spettoli 1984]; no substrate: D-Malic, DL-tartaric, citric acid, and pyruvic acid [Spettoli 1984]

Protein in Leuconostoc mesenteroides B116: studied in [Battermann 1991]
Substrates and products in Leuconostoc mesenteroides B116: L-malate -> L-lactate + CO2 [Battermann 1991]

Protein in Oenococcus oeni SD-2a: studied in [Wang 2014]
Substrates and products in Oenococcus oeni SD-2a: (S)-malate -> (S)-lactate + CO2 [Wang 2014]

Protein in Ligilactobacillus murinus CNRZ 313: studied in [Strasser de Saad 1985]
Substrates and products in Ligilactobacillus murinus CNRZ 313: (S)-malate -> (S)-lactate + CO2 [Strasser de Saad 1985]

Protein in Oenococcus oeni ATCC 23278: studied in [Naouri 1990]
Substrates and products in Oenococcus oeni ATCC 23278: L-malate -> L-lactate + CO2 [Naouri 1990]

Protein in Lactococcus lactis IL1403: mleS (Q48662) [Ansanay 1993]

Protein in Oenococcus oeni Vitilactic F: studied in [Rizk 2016]

Protein in Leuconostoc mesenteroides ATCC 8293: LEUM_1005 (Q03XG6) [Kim 2018]

References:
[Schuemann 2012] Schuemann, C.; Michlmayr, H.; Eder, R.; Del Hierro, A.M.; Kulbe, K.D.; Mathiesen, G.; Nguyen, T.H. Heterologous expression of Oenococcus oeni malolactic enzyme in Lactobacillus plantarum for improved malolactic fermentation (2012), AMB Express, 2, 19.
[Zhang 2013] Zhang, X.; Hou, X.; Liang, F.; Chen, F.; Wang, X. Surface display of malolactic enzyme from Oenococcus oeni on Saccharomyces cerevisiae (2013), Appl. Biochem. Biotechnol., 169, 2350-2361.
[Lonvaud-Funel 1982] Lonvaud-Funel, A.; de Saad, A.M. Purification and properties of a malolactic enzyme from a strain of Leuconostoc mesenteroides isolated from grapes (1982), Appl. Environ. Microbiol., 43, 357-361.
[Spettoli 1984] Spettoli, P.; Nuti, M.; Zamorani, A. Properties of malolactic activity purified from Leuconostoc oenos ML34 by affinity chromatography (1984), Appl. Environ. Microbiol., 48, 900-901.
[Labarre 1996] Labarre, C.; Guzzo, J.; Cavin, J.F.; Divies, C. Cloning and characterization of the genes encoding the malolactic enzyme and the malate permease of Leuconostoc oenos (1996), Appl. Environ. Microbiol., 62, 1274-1282.
[Arthurs 1999] Arthurs, C.E.; Lloyd, D. Kinetics, stereospecificity, and expression of the malolactic enzyme (1999), Appl. Environ. Microbiol., 65, 3360-3363.
[Landete 2013] Landete, J.M.; Ferrer, S.; Monedero, V.; Zuniga, M. Malic enzyme and malolactic enzyme pathways are functionally linked but independently regulated in Lactobacillus casei BL23 (2013), Appl. Environ. Microbiol., 79, 5509-5518.
[Battermann 1991] Battermann, G.; Radler, F. A comparative study of malolactic enzyme and malic enzyme of different lactic acid bacteria (1991), Can. J. Microbiol., 37, 211-217.
[Miller 2011] Miller, B.J.; Franz, C.M.; Cho, G.S.; du Toit, M. Expression of the malolactic enzyme gene (mle) from Lactobacillus plantarum under winemaking conditions (2011), Curr. Microbiol., 62, 1682-1688.
[Wang 2014] Wang, P.; Li, A.; Dong, M.; Fan, M. Induction, purification and characterization of malolactic enzyme from Oenococcus oeni SD-2a (2014), Eur. Food Res. Technol., 239, 827-835.
[Ansanay 1993] Ansanay, V.; Dequin, S.; Blondin, B.; Barre, P. Cloning, sequence and expression of the gene encoding the malolactic enzyme from Lactococcus lactis (1993), FEBS Lett., 332, 74-80.
[Strasser de Saad 1985] Strasser de Saad, A.M.; Pesce de Ruiz Holgado, A.A.; Oliver, G. Purification and properties of malolactic enzyme from Lactobacillus murinus CNRZ 313 (1985), J. Appl. Biochem., 6, 374-383.
[Naouri 1990] Naouri, P.; Chagnaud, P.; Arnaud, A.; Galzy, P. Purification and properties of a malolactic enzyme from Leuconostoc oenos ATCC 23278 (1990), J. Basic Microbiol., 30, 577-585.
[Caspritz 1983] Caspritz, G.; Radler, F. Malolactic enzyme of Lactobacillus plantarum. Purification, properties, and distribution among bacteria (1983), J. Biol. Chem., 258, 4907-4910.
[Cappello 2014] Cappello, M.S.; De Domenico, S.; Logrieco, A.; Zapparoli, G. Bio-molecular characterisation of indigenous Oenococcus oeni strains from Negroamaro wine (2014), Food Microbiol., 42, 142-148 .
[Rizk 2016] Rizk, Z.; El Rayess, Y.; Ghanem, C.; Mathieu, F.; Taillandier, P.; Nehme, N. Impact of inhibitory peptides released by Saccharomyces cerevisiae BDX on the malolactic fermentation performed by Oenococcus oeni Vitilactic F (2016), Int. J. Food Microbiol., 233, 90-96 .
[Kim 2018] Kim, K.H.; Jia, X.; Jia, B.; Jeon, C.O. Identification and characterization of the L-malate dehydrogenases and L-lactate biosynthetic pathway in Leuconostoc mesenteroides ATCC 8293 (2018), J. Agric. Food Chem., 66, 8086-8093 .